SELL signalling
Organism: Homo sapiens
Source: CellChatDB v2

Ligand -> receptor pairs (+ joins subunits):
1. SELL -> CD34 (cell-cell contact; PMID 7692600, 8977216)
2. SELL -> PODXL (cell-cell contact; PMID 22814396)
3. SELL -> GLYCAM1 (cell-cell contact; KEGG: hsa04514)
4. SELL -> MADCAM1 (cell-cell contact; KEGG: hsa04514)

Ligand-side genes: SELL (L-selectin)
Receptor genes: CD34 (Hematopoietic progenitor cell antigen CD34); GLYCAM1 (Putative glycosylation-dependent cell adhesion molecule 1); MADCAM1 (Mucosal addressin cell adhesion molecule 1); PODXL (Podocalyxin)